Subunit: AMT
Organism: Homo sapiens

Complexes listed under this subunit:
1. AMT x2 [PDB; PDB:1wsv, PDB:1wsr]